SMAD4 (SMAD family member 4) (part 1 of 2)
Homo sapiens, CollecTRI2

Regulator class: DNA-binding transcription factor
Content: signed links from curated resources and from text mining of abstracts (ExTRI2); counts in brackets are statements of an increase or a decrease

Activated targets (274):
- ABCA1: ExTRI2 (2 up, 0 down); PMID 34237315, 36736696
- ABCB1: ExTRI2; PMID 30698830
- ABCG1: ExTRI2 (2 up, 0 down); PMID 34237315, 36736696
- ABCG2: ExTRI2; PMID 34481843
- ACAN: ExTRI2 (2 up, 1 down); PMID 28167493, 29735531, 25446723
- ACKR3: ExTRI2; PMID 33145265
- ACTA1: ExTRI2 (2 up, 0 down); PMID 19516008
- ACTC1: ExTRI2; PMID 17869237
- ACTG2: ExTRI2; PMID 28561587
- ACVR1B: ExTRI2; PMID 34576190
- AHR (aryl hydrocarbon receptor): ExTRI2, TRRUST, TFactS, DoRothEA_A (2 up, 1 down); PMID 11259615, 22560882
- ALOX5: ExTRI2; PMID 25402609
- ALPI: TFactS; PMID 17290010
- ALPP: ExTRI2 (2 up, 0 down); PMID 25297851, 32368035
- ANKRD1: TFactS; PMID 11139470
- APOC3 (apolipoprotein C3): ExTRI2, TRRUST, TFactS, GEREDB, NTNU Curated, DoRothEA_A (8 up, 0 down); PMID 10995777, 16771709, 11229886, 12631740
- APP: ExTRI2, NTNU Curated (2 up, 0 down); PMID 15242331, 12099698, 22534828, 12023290
- AR: ExTRI2, GEREDB (3 up, 3 down); PMID 12226080, 29113300
- ARHGEF2: ExTRI2; PMID 20089843
- ASCL1: ExTRI2 (2 up, 0 down); PMID 19793887
- ASCL2 (achaete-scute family bHLH transcription factor 2): ExTRI2; PMID 16568095
- ASNS: ExTRI2; PMID 24554596
- ATF3 (activating transcription factor 3): ExTRI2 (2 up, 0 down); PMID 31082421
- ATOH8: ExTRI2, GOA, GEREDB (3 up, 0 down); PMID 18539898
- AXIN2: ExTRI2; PMID 27394426
- B3GALT4: ExTRI2; PMID 25384497
- BAMBI: ExTRI2, TRRUST, TFactS, NTNU Curated, DoRothEA_A (4 up, 0 down); PMID 15240101, 28578012, 36435162
- BAX: ExTRI2, GEREDB (5 up, 1 down); PMID 16603637, 15886208, 18620728, 31485652, 19415695, 30598263
- BCL2: ExTRI2, TRRUST, NTNU Curated (6 up, 2 down); PMID 24739390, 33495811, 31485652, 24384683, 25395673, 18620728, 19415695, 27845876 and 2 more
- BCL2L11: ExTRI2, GEREDB (5 up, 0 down); PMID 15886208, 17960585, 16909112
- BCL6: ExTRI2; PMID 27731422
- BDNF: ExTRI2; PMID 33047388
- BGN: ExTRI2 (2 up, 1 down); PMID 12140283, 12538652
- BMF: ExTRI2; PMID 16909112
- BMP1 (bone morphogenetic protein 1): ExTRI2; PMID 31242417
- BMPR2: ExTRI2; PMID 34576190
- BSG (basigin (Ok blood group)): ExTRI2; PMID 26559755
- CASP3: ExTRI2 (2 up, 1 down); PMID 19415695, 33495811, 16603637
- CCN1: TFactS; PMID 16616811
- CCN2: ExTRI2, NTNU Curated (17 up, 0 down); PMID 11590167, 19385047, 34314740, 16299553, 27392496, 22981800, 31349837, 23816882 and 4 more
- CCND1: ExTRI2, GEREDB, NTNU Curated (4 up, 3 down); PMID 18024957, 24236150, 23591524, 24101723, 19544418, 31131472, 27394426
- CCNG2: ExTRI2, NTNU Curated (2 up, 0 down); PMID 21532621
- CDH17: ExTRI2; PMID 18498120
- CDH2: ExTRI2, NTNU Curated (16 up, 0 down); PMID 21397841, 25105734, 25264609, 37845756, 29416020, 34093853, 30210641, 35020826 and 6 more
- CDH3: GEREDB; PMID 15095268
- CDKN1A: ExTRI2, TRRUST, TFactS, GEREDB, NTNU Curated, DoRothEA_A (38 up, 5 down); PMID 10878024, 11786386, 10962574, 9307274, 12429655, 10415848, 24052079, 9865717 and 29 more
- CDKN1B: ExTRI2 (2 up, 0 down); PMID 11352818, 33329939
- CDKN2B: ExTRI2, TRRUST, NTNU Curated, DoRothEA_A (17 up, 2 down); PMID 19419955, 12429655, 22710759, 11013220, 33483239, 34070531, 18507057, 37490341 and 4 more
- CDX2: ExTRI2, NTNU Curated (3 up, 0 down); PMID 18498120, 22791809
- CHEK1: ExTRI2; PMID 35144669
- CLDN4: ExTRI2; PMID 23282252, 21430244
- COCH: ExTRI2; PMID 23344953
- COL1A1: ExTRI2, GEREDB (2 up, 0 down); PMID 12753287, 27585718
- COL1A2: ExTRI2, NTNU Curated (15 up, 0 down); PMID 19641518, 22048127, 11007770, 9886263, 10797313, 10918613, 16319104, 24641900 and 2 more
- COL4A1: ExTRI2; PMID 26310581
- COL4A2: ExTRI2; PMID 26310581
- COL7A1: ExTRI2, TRRUST, TFactS, DoRothEA_A (3 up, 0 down); PMID 9843964, 9582342
- CREB1: ExTRI2, GEREDB; PMID 17226765
- CSF1: ExTRI2, NTNU Curated (2 up, 0 down); PMID 16707491
- CSF2: ExTRI2; PMID 27528036
- CSRP2: ExTRI2; PMID 38041233
- CX3CR1: ExTRI2; PMID 35942952
- CXCL12: ExTRI2, CytReg (2 up, 0 down); PMID 25069965
- CXCL8: ExTRI2 (2 up, 1 down); PMID 30705034, 23391723, 21099351
- CXCR4 (C-X-C motif chemokine receptor 4): ExTRI2; PMID 33145265
- CYP19A1: ExTRI2 (3 up, 1 down); PMID 31269463, 27920344, 29723543, 21292728
- DAP: NTNU Curated; PMID 11740493
- DCSTAMP: ExTRI2; PMID 25711193
- DDAH1: ExTRI2; PMID 35013196
- DDR1: ExTRI2; PMID 27720259
- DLX1: ExTRI2 (2 up, 0 down); PMID 31298493, 27593933
- DLX3: ExTRI2, TFactS, GEREDB (4 up, 0 down); PMID 11788714, 25530217
- DMP1: ExTRI2, TFactS (2 up, 1 down); PMID 12489180, 27038014, 27394426
- DSG4: ExTRI2, NTNU Curated (6 up, 0 down); PMID 18692037
- DSP: ExTRI2; PMID 27038014
- DSPP: TFactS; PMID 12489180
- DUSP9: ExTRI2; PMID 22305567
- EIF4EBP1: ExTRI2, GEREDB, NTNU Curated (5 up, 0 down); PMID 19834456, 23175522
- ELN: ExTRI2; PMID 19709383
- ENG (endoglin): ExTRI2 (2 up, 0 down); PMID 29393426, 30239775
- EPO: TRRUST, TFactS, NTNU Curated, DoRothEA_A (2 up, 0 down); PMID 14741200
- ERCC1: ExTRI2; PMID 23648546
- ERRFI1: ExTRI2; PMID 25753424
- F2RL1: ExTRI2 (2 up, 0 down); PMID 21546388
- F3: ExTRI2; PMID 30910165
- FABP2: TFactS; PMID 17290010
- FGF6 (fibroblast growth factor 6): ExTRI2; PMID 22438570
- FGFR4: ExTRI2; PMID 22438570
- FN1: ExTRI2, GEREDB, NTNU Curated (13 up, 1 down); PMID 15525600, 17452626, 19516008, 36993156, 12753287, 29158223, 17997817, 12548549 and 4 more
- FOXD3: ExTRI2, GEREDB (2 up, 0 down); PMID 19544418
- FOXH1: ExTRI2 (2 up, 0 down); PMID 25482028
- FOXP3: ExTRI2 (6 up, 0 down); PMID 31074049, 32057179, 32729205, 30129110, 18585065
- FSCN1: ExTRI2, NTNU Curated (4 up, 0 down); PMID 24235142, 28288473
- FSHB: ExTRI2, TFactS, GEREDB, NTNU Curated, DoRothEA_A (28 up, 0 down); PMID 12554780, 14764653, 18339718, 15707600, 20371653, 15375186, 32191302, 29800110 and 6 more
- FSTL3 (follistatin like 3): ExTRI2, TRRUST, NTNU Curated, DoRothEA_A (2 up, 0 down); PMID 11571638
- FURIN: ExTRI2 (3 up, 0 down); PMID 30633987, 25562508, 33047388
- FUT7: ExTRI2; PMID 27543612
- FXYD5: ExTRI2; PMID 31746425
- FZD4: ExTRI2 (3 up, 0 down); PMID 32415058
- GADD45B: ExTRI2, GEREDB, NTNU Curated (8 up, 0 down); PMID 14630914, 12933797
- GAST: ExTRI2, TFactS, GEREDB, NTNU Curated (6 up, 0 down); PMID 15292219, 16139800
- GATA4: ExTRI2 (4 up, 0 down); PMID 21089072, 24866243, 27237783, 17869237
- GCNT1: ExTRI2; PMID 27543612
- GCNT3: ExTRI2; PMID 33658337
- GDF5: ExTRI2; PMID 23226264
- GLA: ExTRI2; PMID 25550698
- GPHB5: ExTRI2 (3 up, 0 down); PMID 10964912
- GREM2: ExTRI2; PMID 22644325
- GSC: ExTRI2, NTNU Curated (2 up, 0 down); PMID 9702197
- GZMB: ExTRI2 (3 up, 0 down); PMID 30183689
- HAMP: ExTRI2, GOA, GEREDB, NTNU Curated (23 up, 4 down); PMID 16330325, 17187402, 32182331, 21289291, 23399021, 19204324, 30234111, 22144676 and 17 more
- HAS2: ExTRI2 (3 up, 0 down); PMID 31489963, 35403677, 26992562
- HAVCR2: ExTRI2, NTNU Curated (2 up, 0 down); PMID 23213314
- HCN4: ExTRI2; PMID 25488669
- HEPHL1 (hephaestin like 1): ExTRI2 (2 up, 0 down); PMID 11971895, 21593157
- HGF: ExTRI2, NTNU Curated (4 up, 0 down); PMID 20852387, 29934328, 33495811
- HIF1A: ExTRI2; PMID 29423039
- HOTAIR: ExTRI2; PMID 30698830
- HRAS: ExTRI2; PMID 20884686
- HSF1: ExTRI2; PMID 31150929
- ID1: ExTRI2, GOA, NTNU Curated (11 up, 2 down); PMID 19079362, 12296825, 11700304, 18787631, 23948603, 20206131, 22155034, 36232998 and 3 more
- ID2: ExTRI2, GOA, NTNU Curated (7 up, 1 down); PMID 21330551, 36496093, 21956276, 21523323, 22282597, 22421219
- ID3: ExTRI2, NTNU Curated (3 up, 1 down); PMID 18372118, 18787631, 36910152
- IFRD1: ExTRI2; PMID 27856249
- IGFBP3: ExTRI2; PMID 27528036
- IHH: TFactS, DoRothEA_A (2 up, 0 down); PMID 14981086
- IL10: ExTRI2, CytReg, NTNU Curated (7 up, 1 down); PMID 14557415, 21728174, 29930104
- IL11: ExTRI2 (3 up, 0 down); PMID 16172383, 31349837, 16489022, 21949838, 21099351
- IL1A: ExTRI2; PMID 34679187
- IL2RA: ExTRI2; PMID 25284464
- IL9 (interleukin 9): ExTRI2; PMID 24108699
- INHBA: ExTRI2; PMID 29846546
- IRF8: ExTRI2; PMID 27731422
- ITGB1: ExTRI2 (4 up, 0 down); PMID 7209676, 33230889, 12414627
- ITGB3: ExTRI2 (5 up, 0 down); PMID 26384307, 36244196, 27085460
- ITGB5: TFactS
- IVNS1ABP (influenza virus NS1A binding protein): ExTRI2; PMID 19856310
- JAG1: ExTRI2 (2 up, 0 down); PMID 34114372, 35992379
- JUN: ExTRI2, TRRUST, TFactS, NTNU Curated, DoRothEA_A (4 up, 0 down); PMID 10022869, 12374795, 25483191
- JUNB: ExTRI2; PMID 27593933
- JUND: ExTRI2; PMID 21515915
- KDM7A: ExTRI2; PMID 34249916
- KDR: ExTRI2; PMID 29460088
- KIT: ExTRI2; PMID 30183689
- KLK4: ExTRI2; PMID 27146352
- KLRG1: ExTRI2; PMID 35942952
- KRT23: ExTRI2 (2 up, 0 down); PMID 21492476
- LAMA3: ExTRI2, NTNU Curated (3 up, 0 down); PMID 18664273
- LAMB3: ExTRI2, NTNU Curated (3 up, 0 down); PMID 18664273
- LAMC1: ExTRI2; PMID 34218518
- LAMC2: ExTRI2, NTNU Curated (4 up, 1 down); PMID 18664273, 20307265
- LDLR: ExTRI2; PMID 24006258
- LEF1: ExTRI2 (2 up, 0 down); PMID 27394426, 14551209, 36243826
- LEP: GEREDB, NTNU Curated; PMID 12524424
- LHX1: ExTRI2; PMID 26494787
- LIF: ExTRI2; PMID 36443650
- LOX: ExTRI2; PMID 30321593, 24006258
- LOXL2: ExTRI2; PMID 27720259
- LRP5: ExTRI2; PMID 24006258
- MAN1B1: ExTRI2; PMID 36635499
- MCAM: ExTRI2 (2 up, 0 down); PMID 34662464
- MEOX1: ExTRI2; PMID 32241049
- MET: TFactS, DoRothEA_A (2 up, 0 down); PMID 15339794
- MIR124-3: ExTRI2 (2 up, 0 down); PMID 30576242
- MIR182: ExTRI2 (2 up, 0 down); PMID 31247272
- MIR210: ExTRI2; PMID 32155285
- MIR27A: ExTRI2; PMID 28702135
- MIR29A: ExTRI2; PMID 23426367
- MIR34A: ExTRI2; PMID 35286917
- MIR503: ExTRI2; PMID 29643181
- MIR574: ExTRI2; PMID 28042090
- MMP14: ExTRI2; PMID 19849841
- MMP2: ExTRI2, GEREDB (9 up, 2 down); PMID 16146757, 26305619, 20821046, 21472236, 24025354, 21726607, 26817584, 17132729
- MMP20: ExTRI2; PMID 27146352
- MMP9: ExTRI2 (3 up, 2 down); PMID 17151782, 30519096, 29861845, 20821046, 19849841, 21949838, 23161884
- MSTN: GEREDB, NTNU Curated; PMID 16885393
- MSX1: ExTRI2, TFactS, GEREDB (2 up, 0 down); PMID 18334251, 25274628
- MSX2: ExTRI2, TFactS, GEREDB, NTNU Curated, Pavlidis2021 (9 up, 0 down); PMID 14551209, 18334251, 10636910
- MUC2: ExTRI2, NTNU Curated (2 up, 0 down); PMID 18498120
- MUC5AC (mucin 5AC, oligomeric mucus/gel-forming): ExTRI2, NTNU Curated (6 up, 1 down); PMID 14570593, 25365201, 23249391
- MYF5: NTNU Curated; PMID 21159776
- MYOCD: ExTRI2 (2 up, 0 down); PMID 25127126, 32029901
- NEDD9 (neural precursor cell expressed, developmentally down-regulated 9): ExTRI2; PMID 24554596
- NKX2-5: ExTRI2, TFactS, IntAct, DoRothEA_A (6 up, 0 down); PMID 14662776, 19736317, 36496093, 24866243, 27237783, 21152044, 17869237
- NOG: ExTRI2, NTNU Curated (2 up, 0 down); PMID 20667911
- NOTCH1: ExTRI2; PMID 17353364
- NPPC: ExTRI2; PMID 23592428
- NPR2: ExTRI2; PMID 23592428
- NUPR1: ExTRI2; PMID 26392315
- OMD: ExTRI2; PMID 33542209, 31638177, 16970923
- PARD3: ExTRI2; PMID 10620018
- PAX3: ExTRI2, GEREDB (2 up, 0 down); PMID 18334251
- PDGFA: ExTRI2; PMID 36915676
- PDGFB (platelet derived growth factor subunit B): ExTRI2, NTNU Curated (4 up, 0 down); PMID 10828062
- PDPN: ExTRI2; PMID 18158922
- PITX2: ExTRI2; PMID 26848620
- PLAU: ExTRI2; PMID 16959768, 10340387
- PLOD3 (procollagen-lysine,2-oxoglutarate 5-dioxygenase 3): ExTRI2; PMID 35330878
- POU5F1: ExTRI2; PMID 19544418
- PPP3CA: DoRothEA_A
- PRDM1: ExTRI2; PMID 30183689
- PRKAG2: ExTRI2 (2 up, 0 down); PMID 36859831
- PRR15: ExTRI2; PMID 21061267
- PSG9: ExTRI2 (2 up, 0 down); PMID 33377651
- PSMD9: GEREDB; PMID 19782349
- PTCH1 (patched 1): ExTRI2; PMID 32628850
- PTHLH: ExTRI2, TFactS, DoRothEA_A (3 up, 0 down); PMID 11590145, 11964407
- PTK2B: ExTRI2; PMID 12414627
- PTPRK: ExTRI2, NTNU Curated; PMID 19864455
- PVALB (parvalbumin): ExTRI2; PMID 12896967
- QRSL1: ExTRI2; PMID 17226765
- RAD51: ExTRI2; PMID 35144669
- RB1: ExTRI2; PMID 33483239
- RFX6: ExTRI2; PMID 37550764
- RHOA: ExTRI2; PMID 29206819
- ROCK2: ExTRI2; PMID 28663280
- RPS6KA5: ExTRI2; PMID 21106525
- RUNX1T1: ExTRI2, TRRUST, NTNU Curated, DoRothEA_A (5 up, 3 down); PMID 21540640
- RUNX2: ExTRI2 (6 up, 2 down); PMID 29735531, 35817340, 23645233, 32101625, 19940863, 9812998
- S100P: ExTRI2 (3 up, 0 down); PMID 19018761
- SALL1: ExTRI2; PMID 37322178
- SELL: ExTRI2; PMID 35942952
- SERPINE1: ExTRI2, TRRUST, TFactS, GEREDB, NTNU Curated, DoRothEA_A (24 up, 5 down); PMID 9765209, 19752858, 9792626, 10092624, 12551947, 10636910, 9606191, 22155034 and 23 more
- SERPINE2: ExTRI2; PMID 34369625
- SGK1 (serum/glucocorticoid regulated kinase 1): ExTRI2; PMID 29478089
- SIRT1: ExTRI2; PMID 23161884
- SIX1: ExTRI2; PMID 32572167
- SLC9A1 (solute carrier family 9 member A1): ExTRI2 (2 up, 0 down); PMID 32457840
- SMAD3: ExTRI2 (8 up, 3 down); PMID 37734427, 22048127, 34580281, 16777850, 22232600, 33083720, 31131472, 9679060 and 5 more
- SMAD6: ExTRI2; PMID 22705548
- SMAD7: ExTRI2, HTRI, TRRUST, TFactS, GOA, IntAct, NTNU Curated, DoRothEA_A (17 up, 4 down); PMID 10823886, 10559222, 10753944, 10843994, 19032343, 10839991, 15128733, 15183844 and 13 more
- SNAI1: ExTRI2, GOA, NTNU Curated (20 up, 2 down); PMID 18832382, 18618014, 21288898, 24861866, 37143106, 26305619, 30321593, 27481097 and 15 more
- SNAI2: ExTRI2 (7 up, 3 down); PMID 27481097, 37143106, 31481735, 17301079, 33060794, 26818357, 31681835, 34336839 and 2 more
- SOX2: ExTRI2 (3 up, 1 down); PMID 19161985, 19544418, 31209059, 22791809
- SOX4 (SRY-box transcription factor 4): ExTRI2; PMID 26898331
- SOX9: ExTRI2, GEREDB (3 up, 1 down); PMID 18334251, 25127126, 34669172
- SP7: ExTRI2, GEREDB (2 up, 0 down); PMID 18703512
- SSTR2: ExTRI2, TFactS (3 up, 0 down); PMID 11278805
- ST3GAL4: ExTRI2; PMID 27543612
- ST3GAL6: ExTRI2; PMID 27543612
- SYK: ExTRI2; PMID 28663280
- TACR1: ExTRI2; PMID 32380077
- TAGLN (transgelin): ExTRI2, TFactS; PMID 12582250, 22904629
- TBX18: ExTRI2; PMID 25127126
- TBX2: ExTRI2; PMID 19661464
- TBX20: ExTRI2; PMID 21089072
- TET2: ExTRI2; PMID 33915173
- TEX14: ExTRI2; PMID 36125095
- TFAP2A: ExTRI2; PMID 18334251
- TGFB1: ExTRI2, TRRUST, NTNU Curated, DoRothEA_A (14 up, 5 down); PMID 21968601, 10843986, 10964912, 15647271, 23298711, 29558695, 36125095, 34012911 and 18 more
- TGFBI: ExTRI2 (2 up, 0 down); PMID 17997817, 12379307
- TGFBR2: ExTRI2 (4 up, 0 down); PMID 29396446, 34576190, 31758608, 35578792
- THBS1: ExTRI2, GEREDB, NTNU Curated (5 up, 2 down); PMID 18505344, 12622415, 10944227, 36115074, 37932403
- THBS2: GEREDB; PMID 15905080
- TIMP3 (TIMP metallopeptidase inhibitor 3): ExTRI2, TFactS, GEREDB (5 up, 0 down); PMID 18471442, 23468994, 26496995
- TMPRSS11D: ExTRI2; PMID 17601799
- TNC: ExTRI2, TRRUST, TFactS, GEREDB, NTNU Curated, DoRothEA_A (8 up, 0 down); PMID 15001984
- TNFRSF11B: TFactS, DoRothEA_A (2 up, 0 down); PMID 11451955
- TNFRSF12A: ExTRI2 (2 up, 0 down); PMID 26625141
- TNFSF10: ExTRI2, NTNU Curated (3 up, 0 down); PMID 18644981
- TNFSF13B: ExTRI2, CytReg, NTNU Curated (3 up, 0 down); PMID 18334541
- TNFSF9: ExTRI2; PMID 36577366
- TPM2: ExTRI2 (2 up, 0 down); PMID 29183317
- TPSAB1: ExTRI2, TFactS, GEREDB (5 up, 0 down); PMID 16730810
